Hif1a: innate immunity interactions
Curated in InnateDB. Organism: Mus musculus.

Hif1a physically associates with Clu promoter (physical association; Clu DNA). chromatin immunoprecipitation assay, epithelial cell, prostate adenocarcinoma cell line, PMID 24599003
Rela (p65) physically associates with the Hif1a enhancer (physical association). chromatin immunoprecipitation assay, macrophage, bone marrow, PMID 23932714